Organisms with evidence: Pinus contorta, Pinus taeda, Picea abies, Abies grandis
Source: PlantCyc 17.0

Steps (part 2 of 2):
9. geranyl pyrophosphate => (-)-α-pinene + pyrophosphate (EC 4.2.3.119)
   enzyme: pinene synthase [Abies grandis], encoded by g-lim1; evidence: PMID 9268308. Note: A cDNA clone was isolated from the stem tissue of Grand fir (Abies grandis) saplings. The cDNA cloned and expressed into E. coli where was tested for its terpene synthase activity in the presence of geranyl pyrophosphate, (2E,6E)-farnesyl pyrophosphate and geranylgeranyl pyrophosphate. Of the three tested substrates, only geranyl pyrophosphate amounted any detectable product. The main product catalyzed by the enzyme is (4S)-limonene, however, smaller amounts of (-)-β-pinene, (-)-α-pinene and (-)-β-phellandrene were also found [optical pure standards were not available for the confirmation of the β-phellandrene enantiomeric form; stereochemical considerations however suggested it to be in the (-)-(4S) form].
   enzyme: pinene synthase [Abies grandis], encoded by g-pin1; evidence: PMID 9268308. Note: A cDNA clone was isolated from the stem tissue of Grand fir (Abies grandis) saplings. The cDNA cloned and expressed into E. coli where was tested for its terpene synthase activity in the presence of geranyl pyrophosphate, (2E,6E)-farnesyl pyrophosphate and geranylgeranyl pyrophosphate. Of the three tested substrates, only geranyl pyrophosphate amounted any detectable product. The enzyme catalyzed the formation of both (-)-β-pinene and (-)-α-pinene.
   enzyme: α-pinene synthase [Abies grandis], encoded by g-teo (AG9); evidence: PMID 10441373. Note: Terpinolene synthase is primarily involved in the biosynthesis of a range of monoterpenes in Abies grandis (Grand Fir). The monoterpenes detected were (in decreasing amounts): terpinolene (42%), (-)-α-pinene (18%), (4S)-limonene (11%), (-)-β-pinene (10%), and several other detected in minor amounts (less than 5%).
   enzyme: α-pinene synthase [Picea abies], encoded by TPS-Car; evidence: PMID 12602896. Note: A cDNA clone was isolated from young developing shoots and foliage of Norway spruce (Picea abies L. Karst). The cDNA cloned and expressed into E. coli where it was tested for its terpene synthase activity in the presence of geranyl pyrophosphate, (2E,6E)-farnesyl pyrophosphate and geranylgeranyl pyrophosphate. Of the three tested substrates, only geranyl pyrophosphate amounted any detectable product: (+)-3-carene (77.7%), terpinolene (11%), sabinene (5%), β-myrcene (3%), γ-terpinene (1%), (-)-α-pinene (0.9%), (-)-β-phellandrene (0.7%), α-terpinene (0.6%), (4S)-limonene (0.4%).
   enzyme: α-pinene synthase [Abies grandis], encoded by g-pin2 (AG11); evidence: PMID 10441373. Note: (-)-Limonene synthase/(-)-α-pinene synthase is primarily involved in the biosynthesis of a range of monoterpenes in Abies grandis (Grand Fir). The monoterpenes detected were (in decreasing amounts): (4S)-limonene (35%), (-)-α-pinene (24%), (-)-β-phellandrene (20%), (-)-β-pinene (11%), sabinene (10%), and several other detected in minor amounts (less than 5%).
   enzyme: pinene synthase [Arabidopsis thaliana], encoded by AT3G25810
   enzyme: α-pinene synthase [Picea abies], encoded by TPS-Pin; evidence: PMID 15310829. Note: A cDNA clone was isolated from the shoots of Norway spruce (Picea abies L. Karst) seedlings. The cDNA cloned and expressed into E. coli where was tested for its terpene synthase activity in the presence of geranyl pyrophosphate, (2E,6E)-farnesyl pyrophosphate and geranylgeranyl pyrophosphate. Of the three tested substrates, only geranyl pyrophosphate amounted any detectable product. The enzyme predominantly catalyzed the formation (-)-β-pinene (57.1%), (-)-α-pinene (27.4%), (-)-β-phellandrene (11%), β-myrcene (2.1%), and trace amounts of (4R)-limonene (0.7%), (+)-α-pinene (0.7%), (+)-β-pinene (0.6%), (4S)-limonene (0.4%).
   enzyme: α-pinene synthase [Picea abies], encoded by TPS-Lim; evidence: PMID 15310829. Note: A cDNA clone was isolated from the shoots of Norway spruce (Picea abies L. Karst) seedlings. The cDNA cloned and expressed into E. coli where it was tested for its terpene synthase activity in the presence of geranyl pyrophosphate, (2E,6E)-farnesyl pyrophosphate and geranylgeranyl pyrophosphate. In the presence of geranyl pyrophosphate, the enzyme predominantly catalyzed the formation (4S)-limonene (87.8%) with small amount of β-myrcene (5.2%), (-)-α-pinene (4.4%), (4R)-limonene (2.1%), and (-)-β-pinene (0.5%).
   enzyme: α-pinene synthase [Abies grandis], encoded by g-cam (AG6); evidence: PMID 10441373. Note: (-)-(1S,4R)-Camphene synthase is primarily involved in the biosynthesis of a range of monoterpenes in Abies grandis (Grand Fir). The monoterpenes detected were (in decreasing amounts): (-)-camphene (54%), (-)-α-pinene (32%), (4S)-limonene (7%), and several other detected in minor amounts (less than 5%).
   enzyme: α-pinene synthase [Abies grandis], encoded by g-βphe (AG8); evidence: PMID 10441373. Note: (-)-(4S)-β-Phellandrene synthase is primarily involved in the biosynthesis of a range of monoterpenes in Abies grandis (Grand Fir). The monoterpenes detected were (in decreasing amounts): (-)-β-phellandrene (52%), (-)-β-pinene (34%), (-)-α-pinene (9%), (4S)-limonene (6%), and several other detected in minor amounts (less than 5%).
   enzyme: α-pinene synthase [Arabidopsis thaliana], encoded by TPS-Cin (AT3G25820); evidence: PMID 15299125. Note: The main product of the conversion of geranyl-PP by TPS-Cin is the monoterpene 1,8-cineole (52%). This enzyme is however also able to calalyze the biosynthesis of several additional monoterpenes, albeit in minor quantities: sabinene (14.5%), myrcene (13.3%), β-pinene (7.8%), limonene (4%), α-terpineol (2.4%), α-pinene (1.9%), terpinolene (0.8%) and α-thujene (0.6%).
10. geranyl pyrophosphate => β-myrcene + pyrophosphate (EC 4.2.3.15)
   enzyme: myrcene synthase [Abies grandis], encoded by f-δsel1 (AG4); evidence: PMID 9442047. Note: δ-Selinene synthase is primarily involved in the biosynthesis of sesquiterpenes in Abies grandis (Grand Fir) but has been shown to produce a range of monoterpenes when incubated in the presence of geranyl diphosphate. Sesquiterpenes detected (in decreasing amounts): (+)-δ-selinene (25.3%), (E,E)-germacrene B (17.4%), guaia-6,9-diene (9.7%), germacrene A (6.7%), (+)-δ-amorphene (6.4%), germacrene C (3.4%), (-)-α-amorphene (2.7%), α-selinene (1.7%), (-)-β-caryophyllene (1.5%), (+)-δ-cadinene (1.4%), (Z,E)-germacrene B (1.3% tentative assignment), seli-3,7(11)-diene (1.2%), (-)-germacrene D (0.8%), α-humulene (0.7%), (S)-β-bisabolene (0.7%), sibirene (0.7%), α-guaiene (0.2%), (+)-α-cadinene (0.2%), α-ylangene (0.1%) and α-copaene (0.1%). Several additional unknown sesquiterpenes were detected in minor amounts (less than 1%). Monoterpenes detected (in decreasing amounts): (4S)-limonene (41.2%), (Z)-β-ocimene (22.4%), β-myrcene (15.1%), terpinolene (9.3%), (E)-β-ocimene (6.0%), α-terpinene (3.6%), γ-terpinene (2.4%) and several others detected in minor amounts (less than 1%).
   enzyme: myrcene synthase [Abies grandis], encoded by f-γhum (AG5); evidence: PMID 9442047. Note: γ-Humulene synthase is primarily involved in the biosynthesis of sesquiterpenes in Abies grandis (Grand Fir) but has been shown to produce a range of monoterpenes when incubated in the presence of geranyl diphosphate. Sesquiterpenes detected (in decreasing amounts): γ-humulene (28.6%), sibirene (15.1%), longifolene (11.8%), β-himachalene (7.2%), γ-himachalene (5.8%), α-himachalene (4.8%), (S)-β-bisabolene (3.9%), α-longipinene (3.4%), (+)-sativene (3.1%), α-ylangene (2.7%), β-gurjunene (2.0%), (E) γ-bisabolene (1.9%), β-longipinene (1.5%), (E)-β-farnesene (1.3%). A large number of sesquiterpenes produced in small amounts were also detected: α-cubebene (0.9%), (+)-δ-amorphene (0.5%), (-)-α-amorphene (0.5%), β-ylangene (0.3%), longicyclene (0.2%), α-cubebene (0.1%), (-)-β-cubebene (0.1%), α-copaene (0.1%), (Z,E)-germacrene B (0.1%), and cyclosativene (<0.1%). Twenty-six additional sesquiterpenes in amounts below 1% were detected. Monoterpenes detected (in decreasing amounts): (4S)-limonene (65%), terpinolene (21%), β-myrcene (9%), (E)-β-ocimene (5%) and several other detected in minor amounts (less than 1%).
   enzyme: myrcene synthase [Arabidopsis thaliana], encoded by TPS10 (AT2G24210); evidence: PMID 10700382. Note: Partial protein lacking the first 36 amino acids of the polypeptide. These 36 acids are postulated to be part of the targeting signal. Therefore the truncation does not affect the mature protein studied in E.coli. β-Myrcene is the main conversion product catalyzed by TPS10 (56%), followed by (E)-β-ocimene (20%) and minor amounts of cyclic monoterpenes (each less than 5%): limonene, 2-carene and tricyclene.
   enzyme: myrcene synthase [Picea abies], encoded by TPS-Car; evidence: PMID 12602896. Note: A cDNA clone was isolated from young developing shoots and foliage of Norway spruce (Picea abies L. Karst). The cDNA cloned and expressed into E. coli where it was tested for its terpene synthase activity in the presence of geranyl pyrophosphate, (2E,6E)-farnesyl pyrophosphate and geranylgeranyl pyrophosphate. Of the three tested substrates, only geranyl pyrophosphate amounted any detectable product: (+)-3-carene (77.7%), terpinolene (11%), sabinene (5%), β-myrcene (3%), γ-terpinene (1%), (-)-α-pinene (0.9%), (-)-β-phellandrene (0.7%), α-terpinene (0.6%), (4S)-limonene (0.4%).
   enzyme: myrcene synthase [Arabidopsis thaliana], encoded by AT3G25810
   enzyme: myrcene synthase [Picea abies], encoded by TPS-Pin; evidence: PMID 15310829. Note: A cDNA clone was isolated from the shoots of Norway spruce (Picea abies L. Karst) seedlings. The cDNA cloned and expressed into E. coli where was tested for its terpene synthase activity in the presence of geranyl pyrophosphate, (2E,6E)-farnesyl pyrophosphate and geranylgeranyl pyrophosphate. Of the three tested substrates, only geranyl pyrophosphate amounted any detectable product. The enzyme predominantly catalyzed the formation (-)-β-pinene (57.1%), (-)-α-pinene (27.4%), (-)-β-phellandrene (11%), β-myrcene (2.1%), and trace amounts of (4R)-limonene (0.7%), (+)-α-pinene (0.7%), (+)-β-pinene (0.6%), (4S)-limonene (0.4%).
   enzyme: myrcene synthase [Picea abies], encoded by TPS-Lim; evidence: PMID 15310829. Note: A cDNA clone was isolated from the shoots of Norway spruce (Picea abies L. Karst) seedlings. The cDNA cloned and expressed into E. coli where it was tested for its terpene synthase activity in the presence of geranyl pyrophosphate, (2E,6E)-farnesyl pyrophosphate and geranylgeranyl pyrophosphate. In the presence of geranyl pyrophosphate, the enzyme predominantly catalyzed the formation (4S)-limonene (87.8%) with small amount of β-myrcene (5.2%), (-)-α-pinene (4.4%), (4R)-limonene (2.1%), and (-)-β-pinene (0.5%).
   enzyme: myrcene synthase [Abies grandis], encoded by g-myr; evidence: PMID 9268308. Note: A cDNA clone was isolated from the stem tissue of Grand fir (Abies grandis) saplings. The cDNA cloned and expressed into E. coli where was tested for its terpene synthase activity in the presence of geranyl pyrophosphate, (2E,6E)-farnesyl pyrophosphate and geranylgeranyl pyrophosphate. Of the three tested substrates, only geranyl pyrophosphate amounted any detectable product. The enzyme catalyzed the formation of a single compound: β-myrcene.
   enzyme: β-myrcene synthase [Solanum lycopersicum], encoded by MTS2; evidence: PMID 17440821. Note: A cDNA was isolated from Solanum lycopersicum leaves induced after spider mite bite. The cDNA was recombinantly expressed in E.coli and the molecular weight of the protein was determined at 68.7 kDa. The protein was shown to catalyze the conversion of geranyl diphosphate to β-myrcene, (-)-β-phellandrene and sabinene.
   enzyme: myrcene synthase [Arabidopsis thaliana], encoded by TPS-Cin (AT3G25820); evidence: PMID 15299125. Note: The main product of the conversion of geranyl-PP by TPS-Cin is the monoterpene 1,8-cineole (52%). This enzyme is however also able to calalyze the biosynthesis of several additional monoterpenes, albeit in minor quantities: sabinene (14.5%), myrcene (13.3%), β-pinene (7.8%), limonene (4%), α-terpineol (2.4%), α-pinene (1.9%), terpinolene (0.8%) and α-thujene (0.6%).
   enzyme: myrcene synthase [Picea abies], encoded by TPS-Lin; evidence: PMID 15310829. Note: A cDNA clone was isolated from the shoots of Norway spruce (Picea abies L. Karst) seedlings. The cDNA cloned and expressed into E. coli where it was tested for its terpene synthase activity in the presence of geranyl pyrophosphate, (2E,6E)-farnesyl pyrophosphate and geranylgeranyl pyrophosphate. In the presence of geranyl pyrophosphate, the enzyme predominantly catalyzed the formation (-)-linalool (96.6%), a small amount of (+)-linalool (1.6%) and trace amounts of (E)-β-ocimene (1.0%), β-myrcene (0.2%), (+)-3-carene (0.2%), and terpinolene (0.1%).
   enzyme: myrcene synthase//(E)-beta-ocimene synthase [Arabidopsis thaliana], encoded by AT3G25830
   enzyme: myrcene synthase [Picea abies], encoded by TPS-Myr; evidence: PMID 15310829. Note: A cDNA clone was isolated from the shoots of Norway spruce (Picea abies L. Karst) seedlings. The cDNA cloned and expressed into E. coli where it was tested for its terpene synthase activity in the presence of geranyl pyrophosphate, (2E,6E)-farnesyl pyrophosphate and geranylgeranyl pyrophosphate. Of the three tested substrates, only geranyl pyrophosphate amounted any detectable product. The enzyme catalyzed the formation of a single compound: β-myrcene.
11. geranyl pyrophosphate => (-)-β-phellandrene + pyrophosphate (EC 4.2.3.52)
   enzyme: β-phellandrene synthase [Abies grandis], encoded by g-lim1; evidence: PMID 9268308. Note: A cDNA clone was isolated from the stem tissue of Grand fir (Abies grandis) saplings. The cDNA cloned and expressed into E. coli where was tested for its terpene synthase activity in the presence of geranyl pyrophosphate, (2E,6E)-farnesyl pyrophosphate and geranylgeranyl pyrophosphate. Of the three tested substrates, only geranyl pyrophosphate amounted any detectable product. The main product catalyzed by the enzyme is (4S)-limonene, however, smaller amounts of (-)-β-pinene, (-)-α-pinene and (-)-β-phellandrene were also found [optical pure standards were not available for the confirmation of the β-phellandrene enantiomeric form; stereochemical considerations however suggested it to be in the (-)-(4S) form].
   enzyme: β-phellandrene synthase [Picea abies], encoded by TPS-Car; evidence: PMID 12602896. Note: A cDNA clone was isolated from young developing shoots and foliage of Norway spruce (Picea abies L. Karst). The cDNA cloned and expressed into E. coli where it was tested for its terpene synthase activity in the presence of geranyl pyrophosphate, (2E,6E)-farnesyl pyrophosphate and geranylgeranyl pyrophosphate. Of the three tested substrates, only geranyl pyrophosphate amounted any detectable product: (+)-3-carene (77.7%), terpinolene (11%), sabinene (5%), β-myrcene (3%), γ-terpinene (1%), (-)-α-pinene (0.9%), (-)-β-phellandrene (0.7%), α-terpinene (0.6%), (4S)-limonene (0.4%).
   enzyme: β-phellandrene synthase [Abies grandis], encoded by g-pin2 (AG11); evidence: PMID 10441373. Note: (-)-Limonene synthase/(-)-α-pinene synthase is primarily involved in the biosynthesis of a range of monoterpenes in Abies grandis (Grand Fir). The monoterpenes detected were (in decreasing amounts): (4S)-limonene (35%), (-)-α-pinene (24%), (-)-β-phellandrene (20%), (-)-β-pinene (11%), sabinene (10%), and several other detected in minor amounts (less than 5%).
   enzyme: β-phellandrene synthase [Picea abies], encoded by TPS-Pin; evidence: PMID 15310829. Note: A cDNA clone was isolated from the shoots of Norway spruce (Picea abies L. Karst) seedlings. The cDNA cloned and expressed into E. coli where was tested for its terpene synthase activity in the presence of geranyl pyrophosphate, (2E,6E)-farnesyl pyrophosphate and geranylgeranyl pyrophosphate. Of the three tested substrates, only geranyl pyrophosphate amounted any detectable product. The enzyme predominantly catalyzed the formation (-)-β-pinene (57.1%), (-)-α-pinene (27.4%), (-)-β-phellandrene (11%), β-myrcene (2.1%), and trace amounts of (4R)-limonene (0.7%), (+)-α-pinene (0.7%), (+)-β-pinene (0.6%), (4S)-limonene (0.4%).
   enzyme: β-phellandrene synthase [Abies grandis], encoded by g-βphe (AG8); evidence: PMID 10441373. Note: (-)-(4S)-β-Phellandrene synthase is primarily involved in the biosynthesis of a range of monoterpenes in Abies grandis (Grand Fir). The monoterpenes detected were (in decreasing amounts): (-)-β-phellandrene (52%), (-)-β-pinene (34%), (-)-α-pinene (9%), (4S)-limonene (6%), and several other detected in minor amounts (less than 5%).
   enzyme: β-phellandrene synthase [Solanum lycopersicum], encoded by MTS2; evidence: PMID 17440821. Note: A cDNA was isolated from Solanum lycopersicum leaves induced after spider mite bite. The cDNA was recombinantly expressed in E.coli and the molecular weight of the protein was determined at 68.7 kDa. The protein was shown to catalyze the conversion of geranyl diphosphate to β-myrcene, (-)-β-phellandrene and sabinene.
12. geranyl pyrophosphate => (+)-3-carene + pyrophosphate (EC 4.2.3.107)
   enzyme: 3-carene synthase [Picea abies], encoded by TPS-Car; evidence: PMID 12602896. Note: A cDNA clone was isolated from young developing shoots and foliage of Norway spruce (Picea abies L. Karst). The cDNA cloned and expressed into E. coli where it was tested for its terpene synthase activity in the presence of geranyl pyrophosphate, (2E,6E)-farnesyl pyrophosphate and geranylgeranyl pyrophosphate. Of the three tested substrates, only geranyl pyrophosphate amounted any detectable product: (+)-3-carene (77.7%), terpinolene (11%), sabinene (5%), β-myrcene (3%), γ-terpinene (1%), (-)-α-pinene (0.9%), (-)-β-phellandrene (0.7%), α-terpinene (0.6%), (4S)-limonene (0.4%).
   enzyme: 3-carene synthase [Salvia stenophylla], encoded by cs; evidence: PMID 12591260. Note: A cDNA clone was isolated from peltate glandular trichomes of Salvia stenophylla. The cDNA was recombinantly expressed in E.coli, followed by purification and characterization. The cDNA encoded a gene that shares identity with monoterpene synthases. The enzyme catalyzed the conversion of geranyl diphosphate to (+)-3-carene along with lesser amounts of (+)-(4R)-limonene, β-myrcene, 4-carene and (+)-β-phellandrene. The enzyme reaction is independent of metal cation requirement.
   enzyme: 3-carene synthase [Picea abies], encoded by TPS-Lin; evidence: PMID 15310829. Note: A cDNA clone was isolated from the shoots of Norway spruce (Picea abies L. Karst) seedlings. The cDNA cloned and expressed into E. coli where it was tested for its terpene synthase activity in the presence of geranyl pyrophosphate, (2E,6E)-farnesyl pyrophosphate and geranylgeranyl pyrophosphate. In the presence of geranyl pyrophosphate, the enzyme predominantly catalyzed the formation (-)-linalool (96.6%), a small amount of (+)-linalool (1.6%) and trace amounts of (E)-β-ocimene (1.0%), β-myrcene (0.2%), (+)-3-carene (0.2%), and terpinolene (0.1%).
13. geranyl pyrophosphate => tricyclene + pyrophosphate (EC 4.2.3.105)
   enzyme: tricyclene synthase [Arabidopsis thaliana], encoded by TPS10 (AT2G24210); evidence: PMID 10700382. Note: Partial protein lacking the first 36 amino acids of the polypeptide. These 36 acids are postulated to be part of the targeting signal. Therefore the truncation does not affect the mature protein studied in E.coli. β-Myrcene is the main conversion product catalyzed by TPS10 (56%), followed by (E)-β-ocimene (20%) and minor amounts of cyclic monoterpenes (each less than 5%): limonene, 2-carene and tricyclene.
14. geranyl pyrophosphate => (-)-camphene + pyrophosphate (EC 4.2.3.117)
   enzyme: camphene synthase [Abies grandis], encoded by g-cam (AG6); evidence: PMID 10441373. Note: (-)-(1S,4R)-Camphene synthase is primarily involved in the biosynthesis of a range of monoterpenes in Abies grandis (Grand Fir). The monoterpenes detected were (in decreasing amounts): (-)-camphene (54%), (-)-α-pinene (32%), (4S)-limonene (7%), and several other detected in minor amounts (less than 5%).
   follows step 7, 8, 9, 10, 11, 12

Genes (41): f-δsel1, dss, TPS23, bcp, tps23, OsTPS3, CAHS, QHS1, Seita.7G146000, Seita.7G013300, Seita.9G405400, zss1, Seita.7G145900, Seita.6G068100, Seita.6G068400, Seita.6G068300, AT5G23960, f-γhum, TPS-Lon, TPS-Bis, f-Eαbis, g-lim1, LC, g-teo, TPS10, TPS-Car, g-pin2, AT3G25810, FES, TPS-Pin, TPS-Lim, g-cam, g-βphe, TPS-Cin, g-pin1, g-myr, MTS2, TPS-Lin, AT3G25830, TPS-Myr, cs

Pathway name: superpathway of oleoresin turpentine biosynthesis (part 2 of 2)
